MNXR170974: reaction in the MetaNetX namespace

Reaction: apo-[corrinoid adenosyltransferase] (MNXM1090955) + adenosylcob(III)inamide (MNXM1103715) + triphosphate (MNXM332) = cob(I)inamide-[corrinoid adenosyltransferase] (MNXM1135041) + ATP (MNXM3)
Not balanced or not checked.
Compounds:
- apo-[corrinoid adenosyltransferase] (MNXM1090955; rheaG:14743)
- adenosylcob(III)inamide (MNXM1103715; chebi:2480), C58H84CoN16O11, charge 1, SMILES CC1=C2N3[C@H]([C@H](CC(N)=O)[C@@]2(C)CCC(=O)NC[C@@H](C)O)[C@]2(C)[N+]4=C(C(C)=C5[N+]6=C(C=C7[N+](=C1[C@@H](CCC(N)=O)C7(C)C)[Co-2]364C[C@H]1O[C@@H](N3C=NC4=C3N=CN=C4N)[C@H](O)[C@@H]1O)[C@@H](CCC(N)=O)[C@]5(C)CC(N)=O)[C@@H](CCC(N)=O)[C@]2(C)CC(N)=O
- triphosphate (MNXM332; chebi:18036), O10P3, charge -5, SMILES O=P([O-])([O-])OP(=O)([O-])OP(=O)([O-])[O-]
- cob(I)inamide-[corrinoid adenosyltransferase] (MNXM1135041; rheaG:16964)
- ATP (MNXM3; chebi:30616), C10H12N5O13P3, charge -4, SMILES NC1=NC=NC2=C1N=CN2[C@@H]1O[C@H](COP(=O)([O-])OP(=O)([O-])OP(=O)([O-])[O-])[C@@H](O)[C@H]1O

The same reaction in each source database:
- Rhea 57696: cob(I)inamide-[corrinoid adenosyltransferase] + ATP = apo-[corrinoid adenosyltransferase] + adenosylcob(III)inamide + triphosphate
